Exploration of the mechanism of Polyphyllin I against hepatocellular carcinoma based on network pharmacology, molecular docking and experimental validation
Exploration of the mechanism of Polyphyllin I against hepatocellular carcinoma based on network pharmacology, molecular docking and experimental validation. Yilong Chen, et al. Discov Oncol. 2025 Dec;16(NA). PMC12120097, F11

KEGG-derived VEGF and Wnt/β-catenin signaling pathway maps

Text mining of the figure suggests these Homo sapiens genes: LRP5, LRP6, VEGFC, APC, FRK, BAD
